Pathway figure: PI3K/Akt/mTOR signaling pathway
Paper: In silico discovery of a novel potential allosteric PI3Kα inhibitor incorporating 2-oxopropyl urea targeting head and neck squamous cell carcinoma. Wenqing Jia, et al. BMC Chem. 2025 Dec;19(1). PMC11871742, F1
Candidate Homo sapiens genes, from OCR of the figure and alias matching: FZD4, NMUR1, LPAR3, LGR6, MRGPRX3, MRGPRX4, GPR151, OXER1, GPRC6A, MRGPRX1, VN1R17P, GPR166P, GRM1, GRM2, GRM3, GRM4, GRM5, GRM6, GRM7, GRM8, CASR, GABBR1, GABBR2, GPR156, GPR158, GPR179, GPRC5A, GPRC5B, GPRC5C, GPRC5D, PTEN, THOC1, PPP1R12C, SIRPA, PIK3R5, PDK1, PDPK1, PIK3R1, PIK3R2, ARHGEF7, CBFA2T2, PPP1R13B, AKT1, AKT2, AKT3, PIK3CA, MTOR, RPTOR, RPS6KB1, RPS6KB2, MAPKAP1, RICTOR, MLST8

Caption: Schematic diagram of the PI3K/Akt/mTOR signaling pathway. p85 regulatory subunit and p110 catalytic subunit can form p85-p110 complexes causing p110 to be in a resting state. SH2 domains of p85 permit complex to combine with phosphorylated tyrosine residues, which recover activity of p110. Gβγ subunits can activate PI3Kγ/β. Class I PI3Ks phosphorylate PIP2 to produce PIP3, which recruits Akt by binding to the pH domain. Then, Akt is phosphorylated at THR308 and SER473. Subsequently, downstream effectors are phosphorylated, leading to the cascade amplification of PI3K pathway
